Pathway figure: Central metabolism and proposed involvement of identified phosphoproteins for the stress-induced STN7-dependent phosphorylation signaling pathway
Paper: Changes in the Phosphoproteome and Metabolome Link Early Signaling Events to Rearrangement of Photosynthesis and Central Metabolism in Salinity and Oxidative Stress Response in Arabidopsis. Yanmei Chen, et al. Plant Physiol. 2015 Dec;169(4):3021-3033. PMC4677922, F5
Text mining of the figure suggests these Homo sapiens genes: PCK2

Caption: Central metabolism and proposed involvement of identified phosphoproteins for the stress-induced STN7-dependent phosphorylation signaling pathway. The STN7 kinase is assumed to be activated by stress-induced changes of the redox level and phosphorylate the mobile pool of LHCII proteins (LHB1B2, LHCb4.2, and LHCb1.2) and PsbH, thus favoring its migration to PSI and activating the state transition from state 1 to state 2. The stress-responsive phosphoproteins and metabolites are marked in red and blue, respectively. Changes of enzyme activities are shown in the green boxes, and the unit of enzyme activity is nanomoles gram−1 fresh weight minute−1. Quantitative analyses of stress-responsive metabolites are shown with the heat maps. Values represent log10-transformed data of peak areas. The top of the heat map shows salt-responsive changes. The bottom of the heat map shows oxidative-responsive changes. Bars represent the relative levels at 0, 5, 15, 30, and 60 min.
